NSMCE2: innate immunity interactions
Curated in InnateDB. Organism: Homo sapiens.

ZNF597 interacts with NSMCE2 (physical association). anti tag coimmunoprecipitation, epithelial cell, embryonic kidney cell line, PMID 26186194